SND3 (SGD:S000000310)
Organism: Saccharomyces cerevisiae S288C
Type: Gene Ontology causal activity model

Annotated activities:
- SND3 acts in protein maturation [PMID 19433630]
- SND3 has no recorded molecular function [GO_REF:0000015]
- SND3 acts in protein targeting to ER [PMID 27905431]
Other statements:
- SND3 (located in endoplasmic reticulum) [PMID 26928762]
- SND3 (located in membrane) [PMID 8709965]
- SND3 (located in mitochondrion) [PMID 24769239]